# Postsynaptic density membrane
Organism: Homo sapiens
Source: UniProt location, location

Members (29):
- ABHD17A, ABHD17B, ABHD17C, CACNA1C, CACNG5, CACNG8, DAGLA, EPHA4, GRIA1, GRIA2, GRIA3, GRIN1, KCNH1, KCNK2, LIN7A, LIN7B, LIN7C, LRFN1, NETO1, NLGN4X, NLGN4Y, PLPPR4, PRR7, PRRT2, SEMA4C, SHISA7, SIGMAR1, SORCS2, SYNDIG1